Organism: Homo sapiens

Receptors in cell-cell communication lists:
- ADGRE5 (Adhesion G protein-coupled receptor E5): listed by CellChatDB v2, CellPhoneDB v5; ADGRE signalling; cell-cell contact; Signaling by Lysophosphatidic acid receptor; receptor-receptor; PMID 31462748

Ligand: LPAR3
Protein name: Lysophosphatidic acid receptor 3